A KEGG ortholog group

[Pathways]
- Phagosome (map04145)

[Functional classification]
- KEGG Orthology (KO) > Brite Hierarchies > Protein families: genetic information processing > Membrane trafficking
- Membrane trafficking > Endocytosis > Phagocytosis > Scavenger receptors

Name of this ortholog: macrophage receptor with collagenous structure
KEGG ortholog K13884
Symbol: MARCO

[Genes in model organisms]
- Homo sapiens (human): MARCO
- Mus musculus (house mouse): Marco
- Rattus norvegicus (rat): Marco
- Danio rerio (zebrafish): marco

[References]
- Bowdish DM et al. MARCO, TLR2, and CD14 are required for macrophage cytokine responses to mycobacterial trehalose dimycolate and Mycobacterium tuberculosis. PLoS Pathog 5:e1000474 (2009) doi:10.1371/journal.ppat.1000474
